MNXR122416: [histone-H3]-lysine-36 demethylase

Reaction: formaldehyde + CO2 + succinate + a [protein]-L-lysine = 2-oxoglutarate + O2 + a [protein] N6-methyl-L-lysine
Mass and charge balanced.
Compounds:
- formaldehyde (MNXM1364673; chebi:16842), CH2O, charge 0, SMILES [H]C([H])=O
- CO2 (MNXM13; chebi:16526), CO2, charge 0, SMILES O=C=O
- succinate (MNXM25; chebi:30031), C4H4O4, charge -2, SMILES O=C([O-])CCC(=O)[O-]
- a [protein]-L-lysine (MNXM729235; metacycM:Protein-L-lysine), C6H13N2O*2, charge 1, SMILES [*]N[C@@H](CCCC[NH3+])C([*])=O
- 2-oxoglutarate (MNXM1368744; chebi:16810), C5H4O5, charge -2, SMILES O=C([O-])CCC(=O)C(=O)[O-]
- O2 (MNXM735438; chebi:15379), O2, charge 0, SMILES O=O
- a [protein] N6-methyl-L-lysine (MNXM92620; metacycM:CPD-8901), C7H15N2O*2, charge 1, SMILES [*]N[C@@H](CCCC[NH2+]C)C([*])=O
EC numbers: 1.14.11

The same reaction in each source database:
- MetaCyc RXN-8661 ([histone-H3]-lysine-36 demethylase; H3-K36-specific demethylase; JHDM1A; JmjC domain-containing histone demethylase 1A; histone demethylase; histone-lysine (H3-K36) demethylase; protein-6-N,6-N-dimethyl-L-lysine,2-oxoglutarate:oxygen oxidoreductase; protein-N6,N6-dimethyl-L-lysine,2-oxoglutarate:oxygen oxidoreductase): a [protein] N6-methyl-L-lysine + 2-oxoglutarate + dioxygen => a [protein]-L-lysine + succinate + formaldehyde + CO2
